2-Octaprenyl-6-hydroxyphenol (cpd03445) in ModelSEED biochemistry

formula C46H70O2, charge 0, mass 654.0; SMILES CC(C)=CCC/C(C)=C/CC/C(C)=C/CC/C(C)=C/CC/C(C)=C/CC/C(C)=C/CC/C(C)=C/CC/C(C)=C/Cc1cccc(O)c1O; InChIKey YNPGYMZVNLIZLD-BQFKTQOQSA-N

Synonyms: 3-(all-trans-octaprenyl)benzene-1,2-diol; 3-Octaprenylcatechol; 3-[(2E,6E,10E,14E,18E,22E,26E)-3,7,11,15,19,23,27,31-octamethyldotriaconta-2,6,10,14,18,22,26,30-octaen-1-yl]benzene-1,2-diol

KEGG C05811; MetaCyc 2-OCTAPRENYL-6-HYDROXYPHENOL; ChEBI 1233; BiGG 2ohph

Formed in:
- NADPH + O2 + H+ + 2-Octaprenylphenol => H2O + NADP + 2-Octaprenyl-6-hydroxyphenol (rxn03394, EC 1.14.13.-)
- 0.5 O2 + 2-Octaprenylphenol => 2-Octaprenyl-6-hydroxyphenol (rxn09044)
- 3 H2O + 2 ATP + NAD + 2-Octaprenylphenol <=> NADH + 2 ADP + 2 Phosphate + 3 H+ + 2-Octaprenyl-6-hydroxyphenol (rxn09045)
- O2 + 2 2-Octaprenylphenol => 2 2-Octaprenyl-6-hydroxyphenol (rxn12225)
Consumed in:
- S-Adenosyl-L-methionine + 2-Octaprenyl-6-hydroxyphenol <=> S-Adenosyl-homocysteine + H+ + 2-Octaprenyl-6-methoxyphenol (rxn03395, EC 2.1.1.222)